A KEGG ortholog group

Pathways:
* MAPK signaling pathway (map04010)
* Cardiac muscle contraction (map04260)
* Adrenergic signaling in cardiomyocytes (map04261)
* Oxytocin signaling pathway (map04921)
* Hypertrophic cardiomyopathy (map05410)
* Arrhythmogenic right ventricular cardiomyopathy (map05412)
* Dilated cardiomyopathy (map05414)

Functional classification:
* KEGG Orthology (KO) > Brite Hierarchies > Protein families: signaling and cellular processes > Ion channels
* Ion channels > Voltage-gated cation channels > Calcium channel, voltage-gated (Cav)

This ortholog is voltage-dependent calcium channel beta-3.
KEGG ortholog K04864
Symbol: CACNB3

Genes in model organisms:
* Homo sapiens (human): CACNB3
* Mus musculus (house mouse): Cacnb3
* Rattus norvegicus (rat): Cacnb3
* Danio rerio (zebrafish): cacnb3b, cacnb3a

Cross-references:
* GO: 0005245
* TC: 8.A.22.1.3

References:
* Li L et al. Up-regulation of Cavbeta3 subunit in primary sensory neurons increases voltage-activated Ca2+ channel activity and nociceptive input in neuropathic pain. J Biol Chem 287:6002-13 (2012) doi:10.1074/jbc.M111.310110
